anthranilate 1,2-dioxygenase large subunit
KEGG ortholog K16319
Symbol: andAc
EC: 1.14.12.1

Reactions catalysed
  Anthranilate + Oxygen + NADH + H+ <=> Catechol + Ammonia + CO2 + NAD+ (R00823)
  Anthranilate + Oxygen + NADPH + H+ <=> Catechol + Ammonia + CO2 + NADP+ (R00825)

Pathways
  Aminobenzoate degradation (map00627)
  Metabolic pathways (map01100)
  Microbial metabolism in diverse environments (map01120)

Modules
  Anthranilate degradation, anthranilate => catechol (M00637)

Functional classification
  Enzymes > 1. Oxidoreductases > 1.14  Acting on paired donors, with incorporation or reduction of molecular oxygen > 1.14.12  With NADH or NADPH as one donor, and incorporation of two atoms of oxygen into the other donor > 1.14.12.1  anthranilate 1,2-dioxygenase (deaminating, decarboxylating)
  Dioxygenases [br01602.html] > Dioxygenases in aromatic ring cleavage

Cross-references
  COG: COG4638
  GO: 0018618

References
  Gai Z et al. The genes coding for the conversion of carbazole to catechol are flanked by IS6100 elements in Sphingomonas sp. strain XLDN2-5. PLoS One 5:e10018 (2010) doi:10.1371/journal.pone.0010018
  Chang HK et al. Characterization and regulation of the genes for a novel anthranilate 1,2-dioxygenase from Burkholderia cepacia DBO1. J Bacteriol 185:5871-81 (2003) doi:10.1128/JB.185.19.5871-5881.2003
